TMEM43: pathway-derived functional interactions
Reactome functional interaction network. Organism: Homo sapiens.

TMEM43 is acted on by [expression control] ETS1.